Pathway: Relaxin signaling pathway
KEGG reference pathway map04926
Class: Organismal Systems > Endocrine system

Human relaxin-2 ("relaxin"), originally identified as a peptidic hormone of pregnancy, is now known to exert a range of pleiotropic effects including vasodilatory, anti-fibrotic and angiogenic effects in both males and females. It belongs to the so-called relaxin peptide family which includes the insulin-like peptides INSL3 and INSL5, and relaxin-3 (H3) as well as relaxin. INSL3 has clearly defined specialist roles in male and female reproduction, relaxin-3 is primarily a neuropeptide involved in stress and metabolic control, and INSL5 is widely distributed particularly in the gastrointestinal tract. These members of relaxin peptide family exert such effects binding to different kinds of receptors, classified as relaxin family peptide (RXFP) receptors: RXFP1, RXFP2, RXFP3, and RXFP4. These G protein-coupled receptors predominantly bind relaxin, INSL3, relaxin-3, and INSL-5, respectively. RXFP1 activates a wide spectrum of signaling pathways to generate second messengers that include cAMP and nitric oxide, whereas RXFP2 activates a subset of these pathways. Both RXFP3 and RXFP4 inhibit cAMP production, and RXFP3 activate MAP kinases.

Interactions and regulation:
- RLN1_2 activates RXFP1.
- RXFP1 binds GNAO, GNAS and GNAI.
- GNAO inhibits ADCY5.
- GNAO binds GNB1 group (GNB1, GNB2, GNB3, GNB4, GNB5, GNG2, GNG3, GNG4, GNG5, GNG7, GNG8, GNG10, GNG11, GNG12, GNG13, GNGT1, GNGT2).
- ADCY5 activates 3',5'-Cyclic AMP.
- 3',5'-Cyclic AMP activates PKA.
- PKA activates CREB1 group (CREB1, ATF2, ATF4, CREB3, CREB5, ATF6B) and NFKBIA by phosphorylation.
- CREB1 group induces expression of VEGFA/VEGFB/VEGFC_D.
- NFKBIA dissociates from NFKB1/RELA.
- NFKB1/RELA induces expression of VEGFA/VEGFB/VEGFC_D, NOS2 and MMP2/MMP9.
- GNB1 group activates PIK3CA_B_D/PIK3R1_2_3.
- PIK3CA_B_D/PIK3R1_2_3 activates Phosphatidylinositol-3,4,5-trisphosphate.
- PIK3CA_B_D/PIK3R1_2_3 indirectly activates RAF1.
- Phosphatidylinositol-3,4,5-trisphosphate activates AKT and PRKCZ.
- PRKCZ indirectly activates ADCY5.
- AKT activates NOS3 by phosphorylation.
- NOS3 activates Nitric oxide.
- Nitric oxide indirectly induces expression of MMP1, MMP9, MMP2 and MMP13.
- Nitric oxide inhibits SMAD2.
- SMAD2 induces expression of ACTA2 and COL1A/COL3A/COL4A.
- RAF1 activates MAP2K1/MAP2K2 by phosphorylation.
- MAP2K1/MAP2K2 activates ERK by phosphorylation.
- ERK indirectly induces expression of VEGFA/VEGFB/VEGFC_D, MMP2/MMP9 and NOS1.
- GNAS activates ADCY5.
- GNAS binds GNB1 group.
- GNAI binds GNB1 group.
- MMP2 activates EDN1.
- EDN1 activates EDNRB.
- EDNRB binds GNAO and GNAI.
- MMP9 activates EDN1.
- NOS1 activates Nitric oxide.
- NOS2 activates Nitric oxide.
- TGFB1 activates the complex of TGFBR1 + TGFBR2.
- The complex of TGFBR1 + TGFBR2 activates SMAD2.
- RLN1_2 activates RXFP2.
- RXFP2 binds GNAO and GNAS.
- GNAO inhibits ADCY1 group (ADCY1, ADCY2, ADCY3, ADCY4, ADCY5, ADCY6, ADCY7, ADCY8, ADCY9).
- ADCY1 group activates 3',5'-Cyclic AMP.
- GNAS activates ADCY1 group.
- INSL3 activates RXFP2.
- RLN3 activates RXFP3.
- RXFP3 binds GNAO, GNAI and ARRB.
- RXFP3 indirectly activates EGFR.
- GNB1 group activates PLCB.
- PLCB indirectly activates PRKCA.
- PRKCA indirectly activates NFKBIA.
- PRKCA activates MAP2K4/MAP2K7 and HRAS/KRAS/NRAS.
- HRAS/KRAS/NRAS activates RAF1.
- ERK activates JUN/FOS.
- MAP2K4/MAP2K7 activates P38 and JNK by phosphorylation.
- JNK activates JUN/FOS by phosphorylation.
- P38 activates JUN/FOS by phosphorylation.
- PIK3CA_B_D/PIK3R1_2_3 activates SRC.
- SRC activates SHC1 group (SHC1, SHC2, SHC3, SHC4).
- SHC1 group activates SOS.
- SOS activates HRAS/KRAS/NRAS.
- GNAI inhibits ADCY1 group.
- EGFR activates GRB2.
- GRB2 activates SHC1 group.
- INSL5 activates RXFP4.
- RXFP4 binds GNAO, GNAI and GNA15.
- GNA15 activates PLCB.
- PLCB activates D-myo-Inositol 1,4,5-trisphosphate and Diacylglycerol.
- D-myo-Inositol 1,4,5-trisphosphate indirectly activates Calcium cation.

Orthologs on the map:
- phosphatidylinositol-4,5-bisphosphate 3-kinase catalytic subunit alpha/beta/delta (PIK3CA_B_D, K00922) [EC 2.7.1.153]: human PIK3CA, PIK3CB, PIK3CD, PIK3CG
- matrix metalloproteinase-1 (interstitial collagenase) (MMP1, K01388) [EC 3.4.24.7]: human MMP1
- matrix metalloproteinase-2 (gelatinase A) (MMP2, K01398) [EC 3.4.24.24]: human MMP2
- matrix metalloproteinase-9 (gelatinase B) (MMP9, K01403) [EC 3.4.24.35]: human MMP9
- nuclear factor NF-kappa-B p105 subunit (NFKB1, K02580): human NFKB1
- phosphoinositide-3-kinase regulatory subunit alpha/beta/delta (PIK3R1_2_3, K02649): human P3R3URF-PIK3R3, PIK3R5, PIK3R1, PIK3R2, PIK3R3
- classical protein kinase C alpha type (PRKCA, K02677) [EC 2.7.11.13]: human PRKCA, PRKCB, PRKCG; budding yeast PKC1
- GTPase HRas (HRAS, K02833): human HRAS
- son of sevenless (SOS, K03099): human SOS1, SOS2; budding yeast CDC25
- endothelin receptor type B (EDNRB, K04198): human EDNRB
- relaxin family peptide receptor 1 (RXFP1, LGR7, K04306): human RXFP1
- relaxin family peptide receptor 2 (RXFP2, LGR8, K04307): human RXFP2
- protein kinase A (PKA, K04345) [EC 2.7.11.11]: human PRKACA, PRKACB, PRKACG, PRKX; budding yeast TPK1, TPK3, TPK2
- guanine nucleotide-binding protein G(I)/G(S)/G(O) subunit gamma-12 (GNG12, K04347): human GNG12, 648044
- epidermal growth factor receptor (EGFR, ERBB1, K04361) [EC 2.7.10.1]: human EGFR
- growth factor receptor-bound protein 2 (GRB2, K04364): human GRB2
- RAF proto-oncogene serine/threonine-protein kinase (RAF1, K04366) [EC 2.7.11.1]: human RAF1
- mitogen-activated protein kinase kinase 1 (MAP2K1, MEK1, K04368) [EC 2.7.12.2]: human MAP2K1
- mitogen-activated protein kinase kinase 2 (MAP2K2, MEK2, K04369) [EC 2.7.12.2]: human MAP2K2
- mitogen-activated protein kinase 1/3 (ERK, MAPK1_3, K04371) [EC 2.7.11.24]: human MAPK1, MAPK3; budding yeast FUS3, KSS1
- cyclic AMP-dependent transcription factor ATF-4 (ATF4, CREB2, K04374): human ATF4
- proto-oncogene protein c-fos (FOS, K04379): human FOS
- TGF-beta receptor type-2 (TGFBR2, K04388) [EC 2.7.11.30]: human TGFBR2
- mitogen-activated protein kinase kinase 4 (MAP2K4, MKK4, K04430) [EC 2.7.12.2]: human MAP2K4
- mitogen-activated protein kinase kinase 7 (MAP2K7, MKK7, K04431) [EC 2.7.12.2]: human MAP2K7
- beta-arrestin (ARRB, K04439): human ARRB1, ARRB2
- mitogen-activated protein kinase 8/9/10 (c-Jun N-terminal kinase) (JNK, K04440) [EC 2.7.11.24]: human MAPK8, MAPK9, MAPK10
- p38 MAP kinase (P38, K04441) [EC 2.7.11.24]: human MAPK14, MAPK11, MAPK13, MAPK12; budding yeast HOG1
- transcription factor AP-1 (JUN, K04448): human JUN
- cyclic AMP-dependent transcription factor ATF-2 (ATF2, CREBP1, K04450): human ATF2
- RAC serine/threonine-protein kinase (AKT, K04456) [EC 2.7.11.1]: human AKT3, AKT1, AKT2
- mothers against decapentaplegic homolog 2 (SMAD2, K04500): human SMAD2, SMAD3
- guanine nucleotide-binding protein G(o) subunit alpha (GNAO, G-ALPHA-O, K04534): human GNAO1
- guanine nucleotide-binding protein G(I)/G(S)/G(T) subunit beta-1 (GNB1, K04536): human GNB1; budding yeast STE4
- guanine nucleotide-binding protein G(I)/G(S)/G(T) subunit beta-2 (GNB2, K04537): human GNB2
- guanine nucleotide-binding protein subunit beta-4 (GNB4, K04538): human GNB4
- guanine nucleotide-binding protein subunit beta-5 (GNB5, K04539): human GNB5
- guanine nucleotide-binding protein G(I)/G(S)/G(O) subunit gamma-3 (GNG3, K04540): human GNG3
- guanine nucleotide-binding protein G(I)/G(S)/G(O) subunit gamma-4 (GNG4, K04541): human GNG4
- guanine nucleotide-binding protein G(I)/G(S)/G(O) subunit gamma-5 (GNG5, K04542): human GNG5
- guanine nucleotide-binding protein G(I)/G(S)/G(O) subunit gamma-7 (GNG7, K04543): human GNG7
- guanine nucleotide-binding protein G(I)/G(S)/G(O) subunit gamma-8 (GNG8, K04544): human GNG8
- guanine nucleotide-binding protein G(I)/G(S)/G(O) subunit gamma-10 (GNG10, K04545): human GNG10
- guanine nucleotide-binding protein G(I)/G(S)/G(O) subunit gamma-11 (GNG11, K04546): human GNG11
- guanine nucleotide-binding protein G(I)/G(S)/G(O) subunit gamma-13 (GNG13, K04547): human GNG13
- guanine nucleotide-binding protein G(T) subunit gamma-T1 (GNGT1, K04548): human GNGT1
- guanine nucleotide-binding protein G(I)/G(S)/G(O) subunit gamma-T2 (GNGT2, K04549): human GNGT2
- guanine nucleotide-binding protein G(i) subunit alpha (GNAI, K04630): human GNAI1, GNAI2, GNAI3; budding yeast GPA2
- guanine nucleotide-binding protein G(s) subunit alpha (GNAS, K04632): human GNAS
- guanine nucleotide-binding protein subunit alpha-15 (GNA15, K04637): human GNA15
- TGF-beta receptor type-1 (TGFBR1, ALK5, K04674) [EC 2.7.11.30]: human TGFBR1
- NF-kappa-B inhibitor alpha (NFKBIA, K04734): human NFKBIA
- transcription factor p65 (RELA, K04735): human RELA
- vascular endothelial growth factor A (VEGFA, K05448): human VEGFA
- vascular endothelial growth factor C/D (VEGFC_D, K05449): human VEGFD, VEGFC
- tyrosine-protein kinase Src (SRC, K05704) [EC 2.7.10.2]: human SRC
- phosphatidylinositol phospholipase C, beta (PLCB, K05858) [EC 3.1.4.11]: human PLCB1, PLCB2, PLCB3, PLCB4
- cyclic AMP-responsive element-binding protein 1 (CREB1, K05870): human CREB1
- collagen type I alpha (COL1A, K06236): human COL1A1, COL1A2, COL2A1, COL3A1, COL5A1, COL5A2, COL11A1, COL11A2, COL24A1, COL5A3, COL27A1
- collagen type IV alpha (COL4A, K06237): human COL4A1, COL4A2, COL4A3, COL4A4, COL4A5, COL4A6
- SHC-transforming protein 1 (SHC1, K06279): human SHC2, SHC4, SHC3, SHC1
- guanine nucleotide-binding protein G(I)/G(S)/G(T) subunit beta-3 (GNB3, K07825): human GNB3
- guanine nucleotide-binding protein G(I)/G(S)/G(O) subunit gamma-2 (GNG2, K07826): human GNG2
- GTPase KRas (KRAS, KRAS2, K07827): human KRAS; budding yeast RAS2, RAS1
- GTPase NRas (NRAS, K07828): human NRAS
- matrix metalloproteinase-13 (collagenase 3) (MMP13, K07994) [EC 3.4.24.-]: human MMP13
- adenylate cyclase 1 (ADCY1, K08041) [EC 4.6.1.1]: human ADCY1
- adenylate cyclase 2 (ADCY2, K08042) [EC 4.6.1.1]: human ADCY2
- adenylate cyclase 3 (ADCY3, K08043) [EC 4.6.1.1]: human ADCY3
- adenylate cyclase 4 (ADCY4, K08044) [EC 4.6.1.1]: human ADCY4
- adenylate cyclase 5 (ADCY5, K08045) [EC 4.6.1.1]: human ADCY5
- adenylate cyclase 6 (ADCY6, K08046) [EC 4.6.1.1]: human ADCY6
- adenylate cyclase 7 (ADCY7, K08047) [EC 4.6.1.1]: human ADCY7
- adenylate cyclase 8 (ADCY8, K08048) [EC 4.6.1.1]: human ADCY8
- adenylate cyclase 9 (ADCY9, K08049) [EC 4.6.1.1]: human ADCY9
- relaxin family peptide receptor 3 (RXFP3, RLN3R1, K08397): human RXFP3
- relaxin family peptide receptor 4 (RXFP4, RLN3R2, K08398): human RXFP4
- cyclic AMP-responsive element-binding protein 5 (CREB5, CREBPA, K09047): human CREB5
- cyclic AMP-responsive element-binding protein 3 (CREB3, K09048): human CREB3, CREB3L4, CREB3L2, CREB3L3, CREB3L1
- cyclic AMP-dependent transcription factor ATF-6 beta (ATF6B, CREBL1, K09049): human ATF6B
- actin, aortic smooth muscle (ACTA2, K12313): human ACTA2
- nitric-oxide synthase, brain (NOS1, K13240) [EC 1.14.13.39]: human NOS1
- nitric-oxide synthase, inducible (NOS2, K13241) [EC 1.14.13.39]: human NOS2
- nitric-oxide synthase, endothelial (NOS3, K13242) [EC 1.14.13.39]: human NOS3
- transforming growth factor beta-1 (TGFB1, K13375): human TGFB1
- endothelin-1 (EDN1, K16366): human EDN1
- vascular endothelial growth factor B (VEGFB, K16858): human VEGFB
- SHC-transforming protein 2 (SHC2, K17447): human SHC2
- SHC-transforming protein 3 (SHC3, K17448): human SHC3
- SHC-transforming protein 4 (SHC4, K17449): human SHC4
- atypical protein kinase C zeta type (PRKCZ, K18952) [EC 2.7.11.13]: human PRKCZ
- collagen type III alpha (COL3A, K19720): human COL3A1
- relaxin 1/2 (RLN1_2, K21998): human RLN1, RLN2
- insulin-like 3 (INSL3, K21999): human INSL3
- relaxin 3 (RLN3, K22000): human RLN3
- insulin-like 5 (INSL5, K22001): human INSL5

Compounds:
- Calcium cation (C00076)
- Diacylglycerol (C00165)
- Nitric oxide (C00533)
- 3',5'-Cyclic AMP (C00575)
- D-myo-Inositol 1,4,5-trisphosphate (C01245)
- Phosphatidylinositol-3,4,5-trisphosphate (C05981)

Related pathways:
- MAPK signaling pathway (map04010)
- Calcium signaling pathway (map04020)
- cAMP signaling pathway (map04024)
- NF-kappa B signaling pathway (map04064)
- PI3K-Akt signaling pathway (map04151)
- Vascular smooth muscle contraction (map04270)
- TGF-beta signaling pathway (map04350)
- VEGF signaling pathway (map04370)

References:
- Bathgate RA et al. Relaxin family peptides and their receptors. Physiol Rev 93:405-80 (2013) doi:10.1152/physrev.00001.2012
- Cernaro V et al. Relaxin: new pathophysiological aspects and pharmacological perspectives for an old protein. Med Res Rev 34:77-105 (2014) doi:10.1002/med.21277
- van der Westhuizen ET et al. Relaxin family peptide receptors--from orphans to therapeutic targets. Drug Discov Today 13:640-51 (2008) doi:10.1016/j.drudis.2008.04.002
- Halls ML et al. Relaxin family peptide receptors--former orphans reunite with their parent ligands to activate multiple signalling pathways. Br J Pharmacol 150:677-91 (2007) doi:10.1038/sj.bjp.0707140
- Bathgate RA et al. International Union of Pharmacology LVII: recommendations for the nomenclature of receptors for relaxin family peptides. Pharmacol Rev 58:7-31 (2006) doi:10.1124/pr.58.1.9
- Du XJ et al. Cardiovascular effects of relaxin: from basic science to clinical therapy. Nat Rev Cardiol 7:48-58 (2010) doi:10.1038/nrcardio.2009.198
- Nistri S and Bani D. Relaxin receptors and nitric oxide synthases: search for the missing link. Reprod Biol Endocrinol 1:5 (2003) doi:10.1186/1477-7827-1-5
- Samuel CS et al. Drugs of the future: the hormone relaxin. Cell Mol Life Sci 64:1539-57 (2007) doi:10.1007/s00018-007-6543-y
- Sasser JM. The emerging role of relaxin as a novel therapeutic pathway in the treatment of chronic kidney disease. Am J Physiol Regul Integr Comp Physiol 305:R559-65 (2013) doi:10.1152/ajpregu.00528.2012
- Sarwar M et al. The actions of relaxin on the human cardiovascular system. Br J Pharmacol 174:933-949 (2017) doi:10.1111/bph.13523
- Bathgate RA et al. Receptors for relaxin family peptides. Ann N Y Acad Sci 1041:61-76 (2005) doi:10.1196/annals.1282.010
- Chow BS et al. Relaxin signals through a RXFP1-pERK-nNOS-NO-cGMP-dependent pathway to up-regulate matrix metalloproteinases: the additional involvement of iNOS. PLoS One 7:e42714 (2012) doi:10.1371/journal.pone.0042714
- Samuel CS et al. 'Relaxin' the stiffened heart and arteries: the therapeutic potential for relaxin in the treatment of cardiovascular disease. Pharmacol Ther 112:529-52 (2006) doi:10.1016/j.pharmthera.2005.05.012
- Wilson SS et al. Relaxin: a novel agent for the treatment of acute heart failure. Pharmacotherapy 35:315-27 (2015) doi:10.1002/phar.1548
- Halls ML et al. Relaxin family peptide receptors RXFP1 and RXFP2 modulate cAMP signaling by distinct mechanisms. Mol Pharmacol 70:214-26 (2006) doi:10.1124/mol.105.021691
- Kocan M et al. Orthosteric, Allosteric and Biased Signalling at the Relaxin-3 Receptor RXFP3. Neurochem Res 41:610-9 (2016) doi:10.1007/s11064-015-1701-3
- van der Westhuizen ET et al. The relaxin family peptide receptor 3 activates extracellular signal-regulated kinase 1/2 through a protein kinase C-dependent mechanism. Mol Pharmacol 71:1618-29 (2007) doi:10.1124/mol.106.032763
- PubMed ids linked to this entry: 12646076, 15956688, 16507880, 16569707, 16814863, 17293890, 17351017, 17458501, 18675759, 19935741, 22936987, 23303914, 23401142, 23883673, 25759289, 26294284, 27239943
